Possible Homo sapiens genes, matched automatically to the figure's text: MST1, SAV1, MOB1A, LATS1, FAS, DNMT3A

Caption: Factors in the Hippo pathway influence 5mC methylation to regulate fatty acid formation
Paper: 5-Methylcytosine Methylation-Linked Hippo Pathway Molecular Interactions Regulate Lipid Metabolism. Lichen Du, et al. Int J Mol Sci. 2025 Mar;26(6). PMC11942534, F4
Pathway figure: 5-Methylcytosine Methylation-Linked Hippo Pathway Molecular Interactions Regulate Lipid Metabolism
